Organism: Shewanella sp. (strain W3-18-1)

Sub-pathway: isopentenyl diphosphate from 1-deoxy-D-xylulose 5-phosphate
Step 3 of 6: 4-diphosphocytidyl-2-C-methyl-D-erythritol kinase, gene ispE (Sputw3181_3377), UniProt A1RNE4, EC 2.7.1.148
  4-CDP-2-C-methyl-D-erythritol + ATP = 4-CDP-2-C-methyl-D-erythritol 2-phosphate + ADP + H(+) [RHEA:18437]
  Evidence for the pathway: by sequence model
Step 4 of 6: 2-C-methyl-D-erythritol 2,4-cyclodiphosphate synthase, gene ispF (Sputw3181_1258), UniProt A1RHF6, EC 4.6.1.12
  4-CDP-2-C-methyl-D-erythritol 2-phosphate = 2-C-methyl-D-erythritol 2,4-cyclic diphosphate + CMP [RHEA:23864]
  Cofactors: a divalent metal cation
  Evidence for the pathway: by sequence model
Step 5 of 6: 4-hydroxy-3-methylbut-2-en-1-yl diphosphate synthase (flavodoxin), gene ispG (Sputw3181_1355), UniProt A1RHQ3, EC 1.17.7.3
  (2E)-4-hydroxy-3-methylbut-2-enyl diphosphate + oxidized [flavodoxin] + H2O + 2 H(+) = 2-C-methyl-D-erythritol 2,4-cyclic diphosphate + reduced [flavodoxin] [RHEA:43604]
  Cofactors: [4Fe-4S] cluster
  Evidence for the pathway: by sequence model

Pathway: isopentenyl diphosphate biosynthesis via DXP pathway (isoprenoid biosynthesis) in Shewanella sp. (strain W3-18-1).
